Pathway figure: Metformin, an anti-diabetic agent reduces growth of cutaneous squamous cell carcinoma by targeting mTOR signaling pathway
Paper: Metformin, an anti-diabetic agent reduces growth of cutaneous squamous cell carcinoma by targeting mTOR signaling pathway. Sandeep C. Chaudhary, et al. Photochem Photobiol. ;88(5):1149-1156. PMC3476735, Figure 5
Text mining of the figure suggests these Homo sapiens genes: IGF1, IRS1, TSC1, AKT1, AKT3, AKT2, TSC2, RHEB, CCND1

Caption: Metformin targets multiple signaling pathways to reduce the growth of cutaneous SCCs in a xenograft murine model system. The major pathways blocked by metformin treatment include mTOR, NFkB, Akt and MAP kinases. Metformin activates AMPK which blocks mTOR signaling while inhibition in NFkB pathway reduces proliferation via blocking activation of genes involved in cell cycle progression and enhancing genes that augment apoptosis.
